# ITCH
Organism: Homo sapiens
Modification: ubiquitination
Protein name: E3 ubiquitin-protein ligase Itchy homolog

Substrates and sites (the sources may list a subunit or partner of the modifying enzyme):
1. MAVS: Lys371 [SIGNOR; PMID 19881509]; Lys420 [SIGNOR; PMID 19881509]